Ortholog: factor-induced gene 1 protein
KEGG ortholog K28913
Symbol: FIG1

Functional classification
KEGG Orthology (KO) > Brite Hierarchies > Protein families: signaling and cellular processes > Transporters
Transporters > Other transporters > Pores ion channels

Genes in model organisms
Saccharomyces cerevisiae (budding yeast): FIG1
Schizosaccharomyces pombe (fission yeast): dni1

Cross-references
TC: 1.A.81.1 1.A.81.2 1.A.81.3

References
Muller EM et al. Fig1p facilitates Ca2+ influx and cell fusion during mating of Saccharomyces cerevisiae. J Biol Chem 278:38461-9 (2003) PMID:12878605
Arellano VJ et al. An Antimicrobial Peptide Induces FIG1-Dependent Cell Death During Cell Cycle Arrest in Yeast. Front Microbiol 9:1240 (2018) PMID:29963019
